Organism: Escherichia coli K-12 MG1655
EC: 3.5.4.-
General function: threonine metabolic process
Specific function: May be a post-translational regulator that controls the metabolic fate of L-threonine or the potentially toxic intermediate 2-ketobutyrate.

## Gene Ontology
Function: deaminase activity; hydrolase activity; identical protein binding; L-threonine catabolic process to propionate; threonine metabolic process

Protein: Putative reactive intermediate deaminase TdcF (tdcF, b3113, UniProt P0AGL2)